MNXR197834: carnosine N-methyltransferase

Reaction: S-adenosyl-L-homocysteine + H(+) + anserine = (S)-S-adenosyl-L-methionine + carnosine
Mass and charge balanced.
Compounds:
- S-adenosyl-L-homocysteine (MNXM1102167; chebi:57856), C14H20N6O5S, charge 0, SMILES NC1=NC=NC2=C1N=CN2[C@@H]1O[C@H](CSCC[C@H]([NH3+])C(=O)[O-])[C@@H](O)[C@H]1O
- H(+) (MNXM1; mnx:PROTON), H, charge 1, SMILES [H+]
- anserine (MNXM2639; chebi:58445), C10H16N4O3, charge 0, SMILES CN1C=NC=C1C[C@H](NC(=O)CC[NH3+])C(=O)[O-]
- (S)-S-adenosyl-L-methionine (MNXM1363766; chebi:142094), C15H23N6O5S, charge 1, SMILES C[S@@+](CC[C@H]([NH3+])C(=O)[O-])C[C@H]1O[C@@H](N2C=NC3=C2N=CN=C3N)[C@H](O)[C@@H]1O
- carnosine (MNXM726951; chebi:57485), C9H14N4O3, charge 0, SMILES [NH3+]CCC(=O)N[C@@H](CC1=CNC=N1)C(=O)[O-]
EC numbers: 2.1.1.22 (carnosine N-methyltransferase)

The same reaction in each source database:
- SABIO-RK 2129: S-Adenosyl-L-methionine + Carnosine = S-Adenosyl-L-homocysteine + beta-Alanyl-N(pai)-methyl-L-histidine
